# Transferred to 3.4.21.37
EC 3.4.21.11
Class: Hydrolases > Acting on peptide bonds (peptidases) > Serine endopeptidases

[Comment]
- Transferred entry: elastase. Now EC 3.4.21.37, leukocyte elastase

[History]
- EC 3.4.21.11 created 1972, deleted 1981
